hexadecanedioic acid
Danio rerio, Comparative Toxicogenomics Database, MeSH C012346

Effects on cell and tissue processes:
- [1-Methyl-4-phenyl-1,2,3,6-tetrahydropyridine affects fatty acid metabolic process] which results in increased abundance of hexadecanedioic acid, in Embryo, Nonmammalian (PMID 38925209)
- nicotinamide-beta-riboside inhibits the reaction [[1-Methyl-4-phenyl-1,2,3,6-tetrahydropyridine affects fatty acid metabolic process] which results in increased abundance of hexadecanedioic acid], in Embryo, Nonmammalian (PMID 38925209)
